Heat shock 90kDa proteins
Organism: Homo sapiens
Source: HGNC, mainclass

Members (4):
HSP90AA1, HSP90AB1, HSP90B1, TRAP1